Kinetic measurements of one enzymatic reaction
Serratula tinctoria: quercetin 3-O-methyltransferase (EC 2.1.1.76). Source: Partial purification, kinetic analysis, and amino acid sequence information of a flavonol 3-O-methyltransferase from Serratula tinctoria (PMID 15084728).
  forward direction; tissue leaf; pH 7.6, 30 °C; Vmax 1.69e-07 mol s^-1 g^-1, concentration(S-Adenosyl-L-methionine) 1e-05 M, concentration(Kaempferol) 1e-05 to 0.0001 M, Km(Kaempferol) 1.3e-05 M

Reaction: S-Adenosyl-L-methionine + Kaempferol <-> S-Adenosyl-L-homocysteine + 3-Methoxyapigenin (SABIO-RK)